EC 1.7.2.3: trimethylamine-N-oxide reductase (cytochrome c) (BRENDA) (part 1 of 2)
Synonyms: More, reductase, trimethylamine N-oxide, TMAO reductase, TOR, TorA, TorD, torECA gene product, TorZ, trimethylamine N-oxide reductase, trimethylamine oxide reductase
MetaCyc pathways: dimethylsulfide to cytochrome c2 electron transfer
KEGG pathways: Methane metabolism; Microbial metabolism in diverse environments

Kwan, H.S.; Barrett, E.L. Purification and properties of trimethylamine oxide reductase from Salmonella typhimurium (1983), J. Bacteriol., 155, 1455-1458.
Organisms: Salmonella enterica subsp. enterica serovar Typhimurium
Protein: inducible enzyme
Substrates and products: chlorate + electron donor -> ?; when FMN, FAD, cytochrome c, NADPH, NADH or ascorbate are substituted at equimolar concentration for benzyl viologen, none facilitates the oxidation of dithionite by the trimethylamine N-oxide; the enzyme has very slight activity with nitrate, but no activity with nitrite, sulfite or thiosulfate; trimethylamine N-oxide + electron donor -> trimethylamine + oxidized electron donor + H2O (benzyl viologen as electron donor); trimethylamine N-oxide + electron donor -> trimethylamine + oxidized electron donor + H2O (the activity with 3.4 mM FMN is 17% of that obtained with 0.33 mM benzyl viologen); trimethylamine N-oxide + electron donor -> trimethylamine + oxidized electron donor + H2O (NADH as electron donor)
Cofactors: NADH
Inhibitors (-): Co2+ (not inhibitory at 1 mM); Cu2+ (50% inhibition at 0.1 mM); EDTA (not inhibitory at 1 mM); FAD (inhibition, when added to the standard assay mixture containing benzyl viologen as electron acceptor); FMN (inhibition, when added to the standard assay mixture containing benzyl viologen as electron acceptor); Hg2+ (80% inhibition at 1 mM); KCN (not inhibitory at 5 mM); Mn2+ (not inhibitory at 1 mM); NaN3 (not inhibitory at 10 mM)
KM: 0.89 mM for Trimethylamine N-oxide; 2.2 mM for Chlorate
Subunits: tetramer (4 * 84000, SDS-PAGE)
Molecular weight: 84000 Da (4 * 84000, SDS-PAGE); 332000 Da (gel filtration)
pH optimum: 5.65
Temperature optimum: 45 °C
pH stability: 4.3 (not stable); 6-8.5 (stability peak at pH 7.3)
Thermal stability: 75 °C (10 min, pH 7.3, quite stable at temperatures below); 80 °C (10 min, pH 7.3, rapid loss of activity); 90 °C (10 min, pH 7.3, complete loss of activity)
Storage: -80°C, 10% loss of activity after 15 days; 0°C, 50 mM sodium phosphate buffer, pH 7.3, 30% loss of activity after 17 days
Purification: using polyethyleneimine to remove nucleic acids, ammonium sulfate treatment, column chromatography on DEAE-Sephacel and Bio-Gel A-5m, chromatofocusing and chromatography on Sephacryl-S-300 column

Violet, M.; Medani, C.L.; Giordano, G. Trimethylamine N-oxide (TMAO) reductases from Escherichia coli K-12 (1985), FEMS Microbiol. Lett., 27, 85-91.
Organisms: Escherichia coli
Protein: a constitutive enzyme and an inducible enzyme with different properties
Substrates and products: trimethylamine N-oxide + electron donor -> trimethylamine + oxidized electron donor + H2O (benzyl viologen as electron donor); trimethylamine N-oxide + electron donor -> trimethylamine + oxidized electron donor + H2O (NADH as electron donor)
Cofactors: NADH
Inhibitors (-): KCN (10-15% inhibition of the inducible and of the constitutive enzyme at 10 mM); N-ethylmaleimide (both inducible and constitutive enzyme are affected equally at 5 mM); NaN3 (5% inhibition of inducible enzyme and 50-60% inhibition of constitutive enzyme at 10 mM); p-chloromercuribenzoate (2% inhibition of inducible enzyme and 50-60% inhibition of constitutive enzyme at 5 mM)
Localisation: membrane (constitutive enzyme); soluble (inducible enzyme)
pH optimum: 5.5 (for inducible and constitutive enzyme)
Thermal stability: 60 °C (20 min, 10% loss of activity)
Storage: -80°C, inducible and constitutive enzyme, 10% loss of activity after 15 days
Oxidation stability: aeration for 10 min causes 10% inactivation

Yamamoto, I.; Okubo, N.; Ishimoto, M. Further characterization of trimethylamine N-oxide reductase from Escherichia coli, a molybdoprotein (1986), J. Biochem., 99, 1773-1779.
Organisms: Escherichia coli
Protein: TMAO reductase I, the major enzyme among inducible TMAO reductases
Substrates and products: alpha-picoline N-oxide + electron donor -> alpha-picoline + H2O + oxidized electron donor; chlorate + electron donor -> ?; hydroxylamine N-oxide + electron donor -> hydroxylamine + H2O + oxidized electron donor; trimethylamine N-oxide + electron donor -> trimethylamine + oxidized electron donor + H2O (benzyl viologen as electron donor); trimethylamine N-oxide + electron donor -> trimethylamine + oxidized electron donor + H2O (NADH as electron donor); trimethylamine N-oxide + oxidized benzyl viologen + H+ <=> trimethylamine + reduced benzyl viologen + H2O; trimethylamine N-oxide + oxidized methyl viologen + H+ <=> trimethylamine + reduced methyl viologen + H2O
Cofactors: the enzyme contains more than 0.4 atoms of acid-labile sulfur per molecular weight of 200000; NADH
Metals and ions: Iron (enzyme contains 0.96 atoms of iron); Molybdenum (enzyme contains 1.96 atoms of molybdenum); Molybdenum (contains molybdopterin); Zinc (enzyme contains 1.52 atoms of zinc)
Inhibitors (-): 1,10-phenanthroline (slight); EDTA (39% inhibition at 10 mM); KCN (71% inhibition at 10 mM); NaN3 (39% inhibition at 10 mM)
KM: 0.15 mM for oxidized methyl viologen (with trimethylamine N-oxide, pH 6.9); 0.33 mM for Oxidized benzyl viologen (with trimethylamine N-oxide); 0.67 mM for Trimethylamine-N-oxide (with methyl viologen, pH 6.9); 0.95 mM for Trimethylamine-N-oxide (with benzyl viologen, pH 5.5)
Specific activity: 1620 µmol/min/mg
Subunits: dimer (2 * 95000, SDS-PAGE)
Molecular weight: 95000 Da (2 * 95000, SDS-PAGE); 200000 Da (gel filtration)
pH optimum: 5.5 (with benzyl viologen); 6.9 (with methyl viologen)
Thermal stability: 70 °C (30 min, enzyme activity does not change); 75 °C (60% loss of activity)
Purification: using heat treatment, ammonium sulfate precipitation and chromatography on Bio-Gel A-1.5m, DEAE-cellulose and reactive blue-agarose

Clarke, G.J.; Ward, F.B. Purification and properties of trimethylamine N-oxide reductase from Shewanella sp. NCMB 400 (1988), J. Gen. Microbiol., 13, 379-386.
Organisms: Shewanella sp.
Protein: marine bacterium, 2 enzyme forms
Substrates and products: adenosine N-oxide + electron donor -> adenosine + H2O + oxidized electron donor (40% relative activity to trimethylamine N-oxide with the periplasmic enzyme and 35% relative activity to trimethylamine N-oxide with the purified enzyme); gamma-picoline N-oxide + electron donor -> gamma-picoline + H2O + oxidized electron donor (11% relative activity to trimethylamine N-oxide with the periplasmic enzyme and 12% relative activity to trimethylamine N-oxide with the purified enzyme); hydroxylamine N-oxide + electron donor -> hydroxylamine + H2O + oxidized electron donor (19% relative activity to trimethylamine N-oxide with the periplasmic enzyme and 3% relative activity to trimethylamine N-oxide with the purified enzyme); no activity with FADH2, NADH, NADPH and the reduced forms of methylene blue and N-methylphenazonium methosulphate; N,N-dimethyldodecylamine N-oxide + electron donor -> N,N-dimethyldodecylamine + H2O + oxidized electron donor (63% relative activity to trimethylamine N-oxide with the periplasmic enzyme and 41% relative activity to trimethylamine N-oxide with the purified enzyme); trimethylamine N-oxide + electron donor -> trimethylamine + oxidized electron donor + H2O (methyl viologen as electron donor); trimethylamine N-oxide + electron donor -> trimethylamine + oxidized electron donor + H2O (reduced methylene blue, reduced N-methylphenazonium methosulfate as electron donors); trimethylamine N-oxide + electron donor -> trimethylamine + oxidized electron donor + H2O (benzyl viologen as electron donor)
Cofactors: FAD (stimulation); FMN (stimulation)
Metals and ions: Molybdenum (enzyme contains 1.32 mol molybdenum per mol of enzyme)
Inhibitors (-): 1,10-phenanthroline (slight); 2,2-dipyridyl (slight); 5,5'-dithiobis(2-nitrobenzoate); iodoacetate (partial); KCN (partial); Na2MoO4; Na2WO4; p-chloromercuribenzoate; Sodium chlorate (partial)
KM: 0.02 mM for Trimethylamine N-oxide; 2.41 mM for N,N-dimethyldodecylamine N-oxide; 6.95 mM for gamma-picoline N-oxide
Specific activity: 211.5 µmol/min/mg
Localisation: periplasm
Subunits: monomer (1 * 84000, SDS-PAGE under reducing conditions)
Molecular weight: 47000 Da (2 MW forms, MW: 47000, SDS-PAGE in absence of reducing agents and MW: 84000, gel filtration, SDS-PAGE under reducing conditions); 84000 Da (2 MW forms, MW: 47000, SDS-PAGE in absence of reducing conditions and MW: 84000, gel filtration, SDS-PAGE under reducing conditions)
Purification: of 2 enzyme forms, using ammonium sulfate treatment, ion exchange buffer treatment, column chromatography on DEAE-Sepharose CL6B and hydroxyapatite and gel filtration on Sephacryl S-300

Cox, J.C.; Knight, R. Trimethylamine N-oxide (TMAO) reductase activity in chlorate-resistant or respiration-deficient mutants of Escherichia coli (1981), FEMS Microbiol. Lett., 12, 249-252.
Organisms: Escherichia coli
Natural substrates and products: trimethylamine-N-oxide + electron donor -> trimethylamine + oxidized electron donor + H2O (trimethylamine N-oxide acts as a terminal electron acceptor for an anaerobic respiratory chain which requires, in addition to a primary dehydrogenase, cytochromes and quinones)
Substrates and products: trimethylamine N-oxide + electron donor -> trimethylamine + oxidized electron donor + H2O (NADH as electron donor)
Cofactors: NADH
Metals and ions: Molybdenum

Yamamoto, I.; Hinakura, M.; Seki, S.; Seki, Y.; Kondo, H. Anaerobic induction of trimethylamine N-oxide reductase and cytochromes by dimethyl sulfoxide in Escherichia coli (1990), Curr. Microbiol., 20, 245-249.
Organisms: Escherichia coli
Natural substrates and products: trimethylamine N-oxide + (ferrocytochrome c)-subunit + H+ -> trimethylamine + (ferricytochrome c)-subunit + H2O (reduction of trimethylamine N-oxide is catalyzed by at least 2 enzymes: trimethylamine N-oxide reductase and dimethyl sulfoxide reductase)
Specific activity: specific activity in extracts after growth on various oxide compounds
Cloning: fusion protein with beta-galactosidase

Silvestro, A.; Pommier, J.; Pascal, M.C.; Giordano, G. The inducible trimethylamine N-oxide reductase of Escherichia coli K12: its localization and inducers (1989), Biochim. Biophys. Acta, 999, 208-216.
Organisms: Escherichia coli
Protein: a constitutive enzyme and an inducible enzyme with different properties
Natural substrates and products: trimethylamine-N-oxide + electron donor -> trimethylamine + oxidized electron donor + H2O (anaerobic respiration)
Substrates and products: trimethylamine N-oxide + electron donor -> trimethylamine + oxidized electron donor + H2O (methyl viologen as electron donor)
Localisation: membrane (constitutive enzyme); periplasm (inducible enzyme)
Thermal stability: 65 °C (5 min, 90% loss of constitutive activity, 10% loss of inducible activity)

McEwan, A.G.; Richardson, D.J.; Hudig, H.; Ferguson, S.J.; Jackson, J.B. Identification of cytochromes involved in electron transport to trimethylamine N-oxide/dimethyl sulfoxide reductase in Rhodobacter capsulatus (1989), Biochim. Biophys. Acta, 973, 308-314.
Organisms: Rhodobacter capsulatus
Protein: wild-type and mutants
Substrates and products: trimethylamine N-oxide + (ferrocytochrome c)-subunit + H+ -> trimethylamine + (ferricytochrome c)-subunit + H2O (enzyme forms a functional association with cytochrome c-556)
Cofactors: cytochrome c (cytochrome c-556)
Localisation: periplasm

Arata, H.; Serikawa, Y.; Takamiya, K. Trimethylamine N-oxide respiration by aerobic photosynthetic bacterium, Erythrobacter sp. OCh 114 (1988), J. Biochem., 103, 1011-1015.
Organisms: Erythrobacter sp., Erythrobacter sp. Och 114
Substrates and products: trimethylamine N-oxide + (ferrocytochrome c)-subunit + H+ -> trimethylamine + (ferricytochrome c)-subunit + H2O (cytochrome c, cytochrome b-c1 and cytochrome c551 can act as electron donors) [Erythrobacter sp., Erythrobacter sp. Och 114]
Specific activity: 11 µmol/min/mg (without trimethylamine N-oxide, cell free extract, aerobic conditions) [Erythrobacter sp.]; 70 µmol/min/mg (30 mM trimethylamine N-oxide, cell free extract, aerobic conditions) [Erythrobacter sp.]; 320 µmol/min/mg (30 mM trimethylamine N-oxide, cell free extract, anaerobic conditions) [Erythrobacter sp.]
Localisation: periplasm [Erythrobacter sp.]

Silvestro, A.; Pommier, J.; Giordano, G. The inducible trimethylamine-N-oxide reductase of Escherichia coli K12: biochemical and immunological studies (1988), Biochim. Biophys. Acta, 954, 1-13.
Organisms: Escherichia coli
Protein: inducible enzyme
Substrates and products: adenosine N-oxide + electron donor -> adenosine + H2O + oxidized electron donor; chlorate + electron donor -> ?; hydroxylamine N-oxide + electron donor -> hydroxylamine + H2O + oxidized electron donor
Metals and ions: Iron (50% stimulation by 0.1 mM Fe3+)
Inhibitors (-): Cu2+ (52% inhibition at 0.1 mM); EGTA (38% inhibition at 10 mM); KCN (20% inhibition at 1 mM); NaN3 (slight); p-chloromercuribenzoate (slight); Urea (50% inhibition at 6 mM)
Specific activity: 237 µmol/min/mg
Subunits: dimer (a single inducible trimethylamine-N-oxide reductase which can exist as a dimer, MW 230000 or a monomer, MW 110000); monomer (a single inducible trimethylamine-N-oxide reductase which can exist as a dimer, MW 230000 or a monomer, MW 110000)
Molecular weight: 110000 Da (a single inducible trimethylamine-N-oxide reductase which can exist as a dimer, MW: 230000, or a monomer, MW: 110000, gel filtration); 230000 Da (a single inducible trimethylamine-N-oxide reductase which can exist as a dimer, MW: 230000 or a monomer, MW: 110000, gel filtration)
Storage: -80°C, 45% loss of activity after 30 days
Purification: using heat treatment, column chromatography on DEAE-cellulose, Sephadex G-200, DEAE-Sepharose CL-6B and hydroxyapatite

McEwan, A.G.; Richardson, D.J.; Jackson, J.B.; Ferguson, S.J. The periplasmic nitrate reductase and trimethylamine N-oxide reductase of the photosynthetic bacterium Rhodobacter capsulatus (1988), Biochem. Soc. Trans., 16, 182-183.
Organisms: Rhodobacter capsulatus
Protein: a single enzyme responsible for both trimethylamine-N-oxide and dimethylsulfoxide reductase
Natural substrates and products: trimethylamine-N-oxide + electron donor -> trimethylamine + oxidized electron donor + H2O (cytochrome c-556 may be the physiological electron donor)
Substrates and products: chlorate + electron donor -> ?; a single enzyme responsible for both trimethylamine N-oxide and dimethylsulfoxide reductase
Localisation: periplasm
Molecular weight: 80000 Da (SDS-PAGE)

Styrvold, O.B.; Strom, A.R. Dimethylsulfoxide and trimethylamine oxide respiration of Proteus vulgaris. Evidence for a common terminal reductase system (1984), Arch. Microbiol., 140, 74-78.
Organisms: Proteus vulgaris
Protein: a single enzyme responsible for both trimethylamine-N-oxide and dimethylsulfoxide reductase
Substrates and products: dimethylsulfoxide + electron donor -> ? + oxidized electron donor + H2O; a single enzyme responsible for both trimethylamine N-oxide and dimethylsulfoxide reductase; trimethylamine N-oxide + electron donor -> trimethylamine + oxidized electron donor + H2O (methyl viologen as electron donor)
KM: 0.3 mM for Trimethylamine-N-oxide; 6 mM for Dimethylsulfoxide
Molecular weight: 95000 Da (gradient gel electrophoresis, gel isoelectric focusing)

Easter, M.C.; Gibson, D.M.; Ward, F.B. The induction and location of trimethylamine N-oxide reductase in Alteromonas sp. NCMB 400 (1983), J. Gen. Microbiol., 129, 3689-3696.
Organisms: Alteromonas sp.
Protein: inducible
Natural substrates and products: trimethylamine-N-oxide + electron donor -> trimethylamine + oxidized electron donor + H2O (trimethylamine N-oxide acts as a terminal electron acceptor for an anaerobic respiratory chain which requires, in addition to a primary dehydrogenase, cytochromes and quinones)
Substrates and products: other electron acceptors: nitrate and fumarate; trimethylamine N-oxide + electron donor -> trimethylamine + oxidized electron donor + H2O (methyl viologen as electron donor); trimethylamine N-oxide + electron donor -> trimethylamine + oxidized electron donor + H2O (formate as electron donor)
Specific activity: 0.096 µmol/min/mg (anaerobic growth conditions, grown without trimethylamine N-oxide); 0.163 µmol/min/mg (microaerobic growth conditions, grown without trimethylamine N-oxide); 0.25 µmol/min/mg (aerobic growth conditions, grown with trimethylamine N-oxide); 0.374 µmol/min/mg (anaerobic growth conditions, grown with trimethylamine N-oxide); 0.56 µmol/min/mg (microaerobic growth conditions, grown with trimethylamine N-oxide)
Localisation: periplasm

Bragg, P.D.; Hackett, N.R. Cytochromes of the trimethylamine N-oxide anaerobic respiratory pathway of Escherichia coli (1983), Biochim. Biophys. Acta, 725, 168-177.
Organisms: Escherichia coli
Natural substrates and products: trimethylamine-N-oxide + electron donor -> trimethylamine + oxidized electron donor + H2O (trimethylamine N-oxide acts as a terminal electron acceptor for an anaerobic respiratory chain which requires, in addition to a primary dehydrogenase, cytochromes and quinones); trimethylamine-N-oxide + electron donor -> trimethylamine + oxidized electron donor + H2O (cytochrome 554,557 may be the physiological electron donor)
Substrates and products: trimethylamine N-oxide + electron donor -> trimethylamine + oxidized electron donor + H2O (formate as electron donor); trimethylamine N-oxide + electron donor -> trimethylamine + oxidized electron donor + H2O (NADH as electron donor)
Cofactors: NADH
Localisation: periplasm

Kwan, H.S.; Barrett, E.L. Roles for menaquinone and the two trimethylamine oxide (TMAO) reductases in TMAO respiration in Salmonella typhimurium: Mu d(Apr lac) insertion mutations in men and tor (1983), J. Bacteriol., 155, 1147-1155.
Organisms: Salmonella enterica subsp. enterica serovar Typhimurium
Protein: wild-type and mutants defective in trimethylamine oxide reduction
Substrates and products: trimethylamine N-oxide + electron donor -> trimethylamine + oxidized electron donor + H2O (methyl viologen as electron donor); trimethylamine N-oxide + electron donor -> trimethylamine + oxidized electron donor + H2O (benzyl viologen as electron donor); trimethylamine N-oxide + electron donor -> trimethylamine + oxidized electron donor + H2O (vitamin K5 or FMN as electron donors)
Specific activity: 0.41 µmol/min/mg (mutants, which reduce little or no trimethylamine N-oxide in vivo, but their extracts retain full capacity to reduce it with methyl viologen, formate as electron donor); 0.66 µmol/min/mg (mutants partially defective in trimethylamine N-oxide reductase activity, which lack the inducible enzyme but retain the constitutive activity, FMN or vitamin K5 as electron donor); 1.29 µmol/min/mg (mutants partially defective in trimethylamine N-oxide reductase activity, which lack the inducible enzyme but retain the constitutive activity, formate as electron donor); 1.56 µmol/min/mg (wild-type strain, formate as electron donor); 2.63 µmol/min/mg (mutants, which reduce little or no trimethylamine N-oxide in vivo, but their extracts retain full capacity to reduce it with methyl viologen, vitamin K5 as electron donor); 3.73 µmol/min/mg (wild-type strain, vitamin K5 as electron donor); 3.77 µmol/min/mg (mutants, which reduce little or no trimethylamine N-oxide in vivo, but their extracts retain full capacity to reduce it with methyl viologen, FMN as electron donor); 4.31 µmol/min/mg (mutants partially defective in trimethylamine N-oxide reductase activity, which lack the inducible enzyme but retain the constitutive activity, methyl viologen as electron donor); 4.7 µmol/min/mg (wild-type strain, FMN as electron donor); 9.92 µmol/min/mg (wild-type strain, methyl viologen as electron donor); 11.2 µmol/min/mg (mutants, which reduce little or no trimethylamine N-oxide in vivo, but their extracts retain full capacity to reduce it with methyl viologen, methyl viologen as electron donor)

Czjzek, M.; Dos Santos, J.P.; Pommier, J.; Giordano, G.; Mejean, V.; Haser, R. Crystal structure of oxidized trimethylamine N-oxide reductase from Shewanella massilia at 2.5 A resolution (1998), J. Mol. Biol., 284, 435-447.
Organisms: Shewanella massilia, Shewanella massilia MR1
Protein: torA (O87948) [Shewanella massilia, Shewanella massilia MR1]
Natural substrates and products: trimethylamine N-oxide + (ferrocytochrome c)-subunit + H+ -> trimethylamine + (ferricytochrome c)-subunit + H2O [Shewanella massilia, Shewanella massilia MR1]
Metals and ions: Molybdenum [Shewanella massilia]
Crystal structure: hanging drop vapor diffusion method [Shewanella massilia]

Sajitz, P.; Klemme, J.; Koch, H.; Molitor, M. Isolation and properties of trimethylamine N-oxide/dimethylsulfoxide reductase from the purple bacterium Rhodospirillum rubrum (1993), Z. Naturforsch. C, 48, 812-814.
Organisms: Rhodospirillum rubrum
Substrates and products: dimethylsulfoxide + electron donor -> ? + oxidized electron donor + H2O (9% relative activity to trimethylamine N-oxide); L-methionine sulfoxide + electron donor -> L-methionine + oxidized electron donor + H2O (26% relative activity to trimethylamine N-oxide); nitrate does not act as electron acceptor; trimethylamine N-oxide + electron donor -> trimethylamine + oxidized electron donor + H2O (benzyl viologen as electron donor)
Metals and ions: Molybdenum (deduced from inhibition of enzyme synthesis by tungstate and reduction of enzyme levels in charcoal-treated media)
KM: 0.67 mM for Dimethylsulfoxide; 24 mM for Trimethylamine-N-oxide
Specific activity: 0.13 µmol/min/mg (periplasmic fraction); 10.2 µmol/min/mg (purified enzyme)
Localisation: periplasm
Subunits: dimer (1 * 40000 + 1 * 36000, SDS-PAGE)
Molecular weight: 36000 Da (1 * 40000 + 1 * 36000, SDS-PAGE); 40000 Da (1 * 40000 + 1 * 36000, SDS-PAGE); 83000 Da (gel electrophoresis); 87000 Da (gel filtration)
Purification: using ammonium sulfate treatment and chromatography on Sephacryl S-200 column and Mono-Q column

Iobbi-Nivol, C.; Pommier, J.; Simala-Grant, J.; Mejean, V.; Giordano, G. High substrate specificity and induction characteristics of trimethylamine N-oxide reductase of Escherichia coli (1996), Biochim. Biophys. Acta, 1294, 77-82.
Organisms: Escherichia coli
Protein: inducible enzyme
Substrates and products: 2-chloropyridine N-oxide + electron donor -> 2-chloropyridine + oxidized electron donor + H2O; 3-hydroxypyridine N-oxide + electron donor -> 3-hydroxypyridine + oxidized electron donor + H2O; 3-picoline N-oxide + electron donor -> 3-picoline + oxidized electron donor + H2O; 4-chloropyridine N-oxide + electron donor -> 4-chloropyridine + oxidized electron donor + H2O; 4-methylmorpholine N-oxide + electron donor -> 4-methylmorpholine + oxidized electron donor + H2O (good substrate); alpha-picoline N-oxide + electron donor -> alpha-picoline + H2O + oxidized electron donor; gamma-picoline N-oxide + electron donor -> gamma-picoline + H2O + oxidized electron donor; hydroxylamine N-oxide + electron donor -> hydroxylamine + H2O + oxidized electron donor; N,N-dimethyldodecylamine N-oxide + electron donor -> N,N-dimethyldodecylamine + H2O + oxidized electron donor; N,N-dimethylhexylamine N-oxide + electron donor -> N,N-dimethylhexylamine + oxidized electron donor + H2O; N-cyclohexyldimethylamine N-oxide + electron donor -> N-cyclohexyldimethylamine + oxidized electron donor + H2O; pyridine N-oxide + electron donor -> pyridine + oxidized electron donor + H2O; trimethylamine N-oxide + electron donor -> trimethylamine + oxidized electron donor + H2O (benzyl viologen as electron donor)
KM: 0.02 mM for 4-methylmorpholine N-oxide; 0.07 mM for Trimethylamine N-oxide; 0.26 mM for alpha-picoline N-oxide; 0.32 mM for gamma-picoline N-oxide; 0.75 mM for 3-hydroxypyridine N-oxide; 1.14 mM for N,N-dimethylhexylamine N-oxide; 1.25 mM for N,N-dimethyldodecylamine N-oxide; 1.86 mM for Pyridine N-oxide; 2.01 mM for 2-chloropyridine N-oxide; 2.15 mM for 4-chloropyridine N-oxide; 4.74 mM for N-cyclohexyldimethylamine N-oxide; 5.43 mM for 3-picoline N-oxide; 7.39 mM for hydroxylamine N-oxide
kcat: 13.8 s-1 for N,N-dimethylhexylamine N-oxide; 45.6 s-1 for N-cyclohexyldimethylamine N-oxide; 49.2 s-1 for 3-hydroxypyridine N-oxide; 49.6 s-1 for gamma-picoline N-oxide; 53.5 s-1 for Pyridine N-oxide; 66.7 s-1 for 4-chloropyridine N-oxide; 70 s-1 for hydroxylamine N-oxide; 96.5 s-1 for 4-methylmorpholine N-oxide; 101 s-1 for 2-chloropyridine N-oxide; 102 s-1 for alpha-picoline N-oxide; 137 s-1 for 3-picoline N-oxide; 151 s-1 for Trimethylamine N-oxide; 155 s-1 for N,N-dimethyldodecylamine N-oxide
Specific activity: 33 µmol/min/mg (purified enzyme, assay performed in 100 mM phosphate buffer, pH 6.8 with a trimethylamine N-oxide concentration 0.5 mM and a concentration 20 mM of 2-hydroxypyridine N-oxide); 34 µmol/min/mg (purified enzyme, assay performed in 100 mM phosphate buffer, pH 6.8 with a trimethylamine N-oxide concentration 0.5 mM); 35 µmol/min/mg (purified enzyme, assay performed in 100 mM phosphate buffer, pH 6.8 with a trimethylamine N-oxide concentration 0.5 mM and a concentration 20 mM of tetramethylenesulfoxide); 36 µmol/min/mg (purified enzyme, assay performed in 100 mM phosphate buffer, pH 6.8 with a trimethylamine N-oxide concentration 0.5 mM and a concentration 20 mM of picolinic acid N-oxide or a concentration 20 mM of dimethylsulfoxide); 105 µmol/min/mg (purified enzyme, with trimethylamine N-oxide as substrate)

Pommier, J.; Mejean, V.; Giordano, G.; Iobbi-Nivol, C. TorD, a cytoplasmic chaperone that interacts with the unfolded trimethylamine N-oxide reductase enzyme (TorA) in Escherichia coli (1998), J. Biol. Chem., 273, 16615-16620.
Organisms: Escherichia coli
Protein: wild-type and mutant lacking a protein, TorD, which is a chaperone specific for the enzyme
Substrates and products: trimethylamine N-oxide + electron donor -> trimethylamine + oxidized electron donor + H2O (benzyl viologen as electron donor); trimethylamine N-oxide + electron donor -> trimethylamine + oxidized electron donor + H2O (quinone as electron donor)
Metals and ions: Molybdenum
Specific activity: 11 µmol/min/mg (periplasmic fraction of wild-type cells, initial activity); 250 µmol/min/mg (purified enzyme); 1350 µmol/min/mg (crude extract of mutant strain lacking the TorD protein); 1720 µmol/min/mg (crude extract of wild-type strain); 1810 µmol/min/mg (crude extract of mutant strain lacking the TorD protein but complemented by pTorD)
Localisation: periplasm
Purification: using ion exchange chromatography on DE52, chromatography on a Mono Q HR 16/10 column and preparative electrophoresis

Dos Santos, J.; Iobbi-Nivol, C.; Couillault, C; Giordano, G.; Mejean, V. Molecular analysis of the trimethylamine N-oxide (TMAO) reductase respiratory system from a Shewanella species (1998), J. Mol. Biol., 284, 421-433.
Organisms: Shewanella massilia
Protein: torA (O87948)
Natural substrates and products: trimethylamine-N-oxide + electron donor -> trimethylamine + oxidized electron donor + H2O
Substrates and products: 4-methylmorpholine N-oxide + electron donor -> 4-methylmorpholine + oxidized electron donor + H2O; alpha-picoline N-oxide + electron donor -> alpha-picoline + H2O + oxidized electron donor (alpha-picoline N-oxide is not an efficient substrate for the enzyme); dimethylsulfoxide + electron donor -> ? + oxidized electron donor + H2O; diphenylsulfoxide + electron donor -> diphenylsulfide + oxidized electron donor + H2O; L-methionine sulfoxide + electron donor -> L-methionine + oxidized electron donor + H2O; N,N-dimethyldodecylamine N-oxide + electron donor -> N,N-dimethyldodecylamine + H2O + oxidized electron donor (N,N-dimethyldodecylamine N-oxide is not an efficient substrate for the enzyme); nitrite + dibutylsulfoxide -> ?; nitrite + DL-methionine sulfoxide -> ?; trimethylamine N-oxide + electron donor -> trimethylamine + oxidized electron donor + H2O
Metals and ions: Molybdenum
KM: 0.017 mM for Trimethylamine N-oxide; 0.022 mM for 4-methylmorpholine N-oxide; 0.61 mM for alpha-picoline N-oxide; 1 mM for N,N-dimethyldodecylamine N-oxide
kcat: 4 s-1 for Dimethylsulfoxide (value below); 4 s-1 for diphenylsulfoxide (value below); 4 s-1 for dibutylsulfoxide (value below); 4 s-1 for DL-methionine sulfoxide (value below); 78 s-1 for alpha-picoline N-oxide; 109 s-1 for 4-methylmorpholine N-oxide; 120 s-1 for Trimethylamine N-oxide; 151 s-1 for N,N-dimethyldodecylamine N-oxide
Localisation: periplasm
Subunits: monomer (1 * 90000, SDS-PAGE)
Molecular weight: 90000 Da (1 * 90000, SDS-PAGE)
Cloning: amplification of the structural torA gene encoding the enzyme and iits flanking regions using PCR techniques, the torA gene is the third gene of a TMAO-inducible operon, torECAD, encoding the TMAO respiratory components, the torC gene encodes a pentahemic c-type cytochrome, likely to be involved in electron transfer to the TorA terminal reductase, the role of the torE gene is unknown, torD gene encodes the TorD protein, a cytoplasmic protein involved in the folding process of the TorA precursor protein
Purification: using ion exchange chromatography on DE52 column, chromatography on a Mono Q HR 16/10 column and preparative electrophoresis

Buc, J.; Santini, C.; Giordani, R.; Czjzek, M.; Wu, L.; Giordano, G. Enzymatic and physiological properties of the tungsten-substituted molybdenum TMAO reductase from Escherichia coli (1999), Mol. Microbiol., 32, 159-168.
Organisms: Escherichia coli
Substrates and products: 4-methylmorpholine N-oxide + electron donor -> 4-methylmorpholine + oxidized electron donor + H2O (wild-type enzyme, molybdenum-restored enzyme and tungsten-restored enzyme); alpha-picoline N-oxide + electron donor -> alpha-picoline + H2O + oxidized electron donor (wild-type enzyme, molybdenum-restored enzyme and tungsten-restored enzyme); dimethylsulfoxide + electron donor -> ? + oxidized electron donor + H2O (tungsten-substituted enzyme); diphenylsulfoxide + electron donor -> diphenylsulfide + oxidized electron donor + H2O (tungsten-substituted enzyme); gamma-picoline N-oxide + electron donor -> gamma-picoline + H2O + oxidized electron donor (wild-type enzyme, molybdenum-restored enzyme and tungsten-restored enzyme); hydroxylamine N-oxide + electron donor -> hydroxylamine + H2O + oxidized electron donor (wild-type enzyme, molybdenum-restored enzyme and tungsten-restored enzyme); pyridine N-oxide + electron donor -> pyridine + oxidized electron donor + H2O (wild-type enzyme, molybdenum-restored enzyme and tungsten-restored enzyme); tetramethylene sulfoxide + electron donor -> tetrahydrothiophene + oxidized electron donor + H2O (tungsten-substituted enzyme); trimethylamine N-oxide + electron donor -> trimethylamine + oxidized electron donor + H2O (benzyl viologen as electron donor); trimethylamine N-oxide + electron donor -> trimethylamine + oxidized electron donor + H2O (wild-type enzyme, molybdenum-restored enzyme and tungsten-restored enzyme)
Metals and ions: Molybdenum (in vivo tungsten substitution of the molybdoenzyme, 0.89 atoms of tungsten per mol of purified enzyme)
KM: 0.00754 mM for 4-methylmorpholine N-oxide (tungsten-restored enzyme); 0.00765 mM for Trimethylamine N-oxide (tungsten-restored enzyme); 0.00838 mM for gamma-picoline N-oxide (tungsten-restored enzyme); 0.00991 mM for alpha-picoline N-oxide (tungsten-restored enzyme); 0.0108 mM for Pyridine N-oxide (tungsten-restored enzyme); 0.0252 mM for tetramethylene sulfoxide (tungsten-restored enzyme); 0.0278 mM for Trimethylamine N-oxide (wild-type enzyme); 0.0278 mM for diphenylsulfoxide (tungsten-restored enzyme); 0.0316 mM for Trimethylamine N-oxide (molybdenum-restored enzyme); 0.0421 mM for 4-methylmorpholine N-oxide (molybdenum-restored enzyme); 0.631 mM for gamma-picoline N-oxide (molybdenum-restored enzyme); 0.653 mM for alpha-picoline N-oxide (molybdenum-restored enzyme); 0.974 mM for Dimethylsulfoxide (tungsten-restored enzyme); 2.25 mM for Pyridine N-oxide (molybdenum-restored enzyme); 10.9 mM for hydroxylamine N-oxide (tungsten-restored enzyme); 11.8 mM for hydroxylamine N-oxide (molybdenum-restored enzyme)
kcat: 26.8 s-1 for diphenylsulfoxide (tungsten-restored enzyme); 40.2 s-1 for Dimethylsulfoxide (tungsten-restored enzyme); 42.2 s-1 for Pyridine N-oxide (tungsten-restored enzyme); 43.6 s-1 for hydroxylamine N-oxide (tungsten-restored enzyme); 44.7 s-1 for Pyridine N-oxide (molybdenum-restored enzyme); 52.2 s-1 for 4-methylmorpholine N-oxide (tungsten-restored enzyme); 54.7 s-1 for alpha-picoline N-oxide (tungsten-restored enzyme); 55.7 s-1 for gamma-picoline N-oxide (molybdenum-restored enzyme); 56 s-1 for tetramethylene sulfoxide (tungsten-restored enzyme); 57.2 s-1 for gamma-picoline N-oxide (tungsten-restored enzyme); 58 s-1 for Trimethylamine N-oxide (tungsten-restored enzyme); 70.6 s-1 for hydroxylamine N-oxide (molybdenum-restored enzyme); 71.4 s-1 for 4-methylmorpholine N-oxide (molybdenum-restored enzyme); 84.2 s-1 for alpha-picoline N-oxide (molybdenum-restored enzyme); 114 s-1 for Trimethylamine N-oxide (molybdenum-restored enzyme); 258 s-1 for Trimethylamine N-oxide (wild-type enzyme)
Specific activity: 41 µmol/min/mg (purified tungsten-substituted enzyme)
pH optimum: 5 (for tungsten-substituted enzyme, a significant decrease in activity is found at pH 5.5); 5-5.5 (for molybdoenzyme)
Temperature optimum: 60 °C (for molybdoenzyme, maximal activity remains the same at 80°C); 80 °C (for tungsten-substituted enzyme, maximal level above)
Thermal stability: 80 °C (molybdoenzyme, after 4 min: 50% loss of activity, after 90 min: 97% loss of activity); 80 °C (tungsten-substituted enzyme, after 90 min: more than 50% activity remains)
Stability: about 50% of the activity of the molybdoenzyme is lost in the presence of 0.1 M NaCl, only about 4% of its initial activity is left in the presence of 2 M NaCl, 15% of the initial activity of the tungsten-substituted enzyme is left at 2 M NaCl